Galactose metabolism in Mus musculus
Subsystem of iMM1415, a genome-scale metabolic model of Mus musculus. It holds 12 reactions and 20 genes.

- ATP C10H12N5O13P3 + D-Galactose => ADP C10H12N5O10P2 + Alpha-D-Galactose 1-phosphate + H+ in the cytosol. Galactokinase (EC 2.7.1.6), encoded by Galk1 or Galk2 or Galk2.
- Alpha-D-Galactose 1-phosphate + H+ + UTP C9H11N2O15P3 <=> Diphosphate + UDPgalactose in the cytosol. Galactose 1 phosphate uridylyltransferase (EC 2.7.7.10, 2.7.7.64), encoded by Galt or Galt or Galt.
- UDPglucose <=> UDPgalactose in the cytosol. UDPglucose 4-epimerase (EC 5.1.3.2), encoded by Gale or Gale.
- Alpha-D-Galactose 1-phosphate + UDPglucose <=> D-Glucose 1-phosphate + UDPgalactose in the cytosol. UDPglucose--hexose-1-phosphate uridylyltransferase (EC 2.7.7.12), encoded by Galt or Galt or Galt.
- D-Glucose 1-phosphate + H+ + UTP C9H11N2O15P3 <=> Diphosphate + UDPglucose in the cytosol. UTP-glucose-1-phosphate uridylyltransferase (irreversible) (EC 2.7.7.9, 2.7.7.64), encoded by Ugp2 or 7359 or Ugp2.
- D-Galactose + H+ + NADPH <=> Galactitol + NADP+ in the cytosol. D-Galactose:NADP+ 1-oxidoreductase (EC 1.1.1.21), encoded by Akr1b1 or Akr1a1 or Akr1a1.
- ATP C10H12N5O13P3 + D-Tagatose => ADP C10H12N5O10P2 + H+ + D-Tagatose-1-phosphate in the cytosol. Ketohexokinase (D-tagatose), encoded by Khk or Khk.
- D-Tagatose-1-phosphate <=> Dihydroxyacetone phosphate + D-Glyceraldehyde in the cytosol. D-Tagatose 1-phosphate D-glyceraldehyde-3-phosphate-lyase, encoded by Aldob.
- H2O + Lactose C12H22O11 => D-Galactose + D-Glucose in the extracellular space. B-galactosidase, extracellular (EC 3.2.1.23, 3.2.1.108), encoded by Lct.
- H2O + Lactose C12H22O11 => D-Galactose + D-Glucose in the lysosome. B-galactosidase,lysosomal (EC 3.2.1.23, 3.2.1.108), encoded by (Ctsa and Glb1 and Galns and Neu1) or (Ctsa and Glb1).
- H2O + Sucrose C12H22O11 => D-Fructose + D-Glucose in the extracellular space. Sucrose hydrolyzing enxyme  extracellular (EC 3.2.1.26, 3.2.1.10, 2.4.1.9, 2.4.1.10, 3.2.1.48, 3.2.1.20, 2.4.1.4), encoded by Sis or Mgam.
- D-Glucose + UDPgalactose => H+ + Lactose C12H22O11 + UDP C9H11N2O12P2 in the golgi apparatus. UDPgalactose:D-glucose 4-beta-D-galactosyltransferase, Golgi apparatus (EC 2.4.1.22), encoded by (Lalba and B4galt1) or B4galt2 or B4galt2.